LY404187
Type: synthetic organic

Targets:
- GluA1 [GRIA1] (allosteric modulator, positive, non-selective; pEC50 5.2; human; PMID 11406188)
- GluA2 [GRIA2] (allosteric modulator, positive, non-selective; pEC50 6.8; human; PMID 11406188)
- GluA3 [GRIA3] (allosteric modulator, positive, non-selective; pEC50 5.8; human; PMID 11406188)
- GluA4 [GRIA4] (allosteric modulator, positive, non-selective; pEC50 6.7; human; PMID 11406188)